Pathway: D-glycero-D-manno-heptose 7-phosphate biosynthesis
Organism: Shewanella sp. (strain MR-4)

Class: Carbohydrate biosynthesis

Sub-pathway: D-glycero-alpha-D-manno-heptose 7-phosphate and D-glycero-beta-D-manno-heptose 7-phosphate from sedoheptulose 7-phosphate
Step 1 of 1: Phosphoheptose isomerase, gene gmhA (Shewmr4_3686), UniProt Q0HDW8, EC 5.3.1.28
  2 D-sedoheptulose 7-phosphate = D-glycero-alpha-D-manno-heptose 7-phosphate + D-glycero-beta-D-manno-heptose 7-phosphate [RHEA:27489]
  Cofactors: Zn(2+)
  Location: Cytoplasm
  Function: Catalyzes the isomerization of sedoheptulose 7-phosphate in D-glycero-D-manno-heptose 7-phosphate.
  Evidence for the pathway: by sequence model
